Killing mechanisms

Organism: Homo sapiens
Source: Reactome R-HSA-9664420; GO: positive regulation of cell killing (GO:0031343)

Part of: Leishmania infection
Sub-pathways:
- WNT5:FZD7-mediated leishmania damping

The long-lasting Leishmania infection is established within macrophages in which the most effective killing response is the production of reactive oxygen species (ROS) and reactive nitrogen species (RNS). (Rossi and Fasel 2018). Additionally, autophagy has been described as an innate immune mechanism for eliminating intracellular pathogens, although its role in restricting Leishmania replication is unclear (Veras et al. 2019)
Evidence (PubMed): 26226952, 29294040

Genes (sub-pathways included) (12): CYBA, DVL1, DVL2, DVL3, FZD7, JUN, MAPK8, NOX1, NOXA1, NOXO1, RAC1, WNT5A